Curated lipid reactions of one Bos taurus enzyme (SwissLipids):

1. 1-O-hexadecyl-2-propionyl-sn-glycero-3-phosphocholine + H2O => propionate + 1-O-hexadecyl-sn-glycero-3-phosphocholine + H+ (RHEA:41689)
2. 1-O-hexadecyl-2-butanoyl-sn-glycero-3-phosphocholine + H2O => H+ + butyrate + 1-O-hexadecyl-sn-glycero-3-phosphocholine (RHEA:41693)
3. 1-O-hexadecyl-2-succinyl-sn-glycero-3-phosphocholine + H2O => succinate + 1-O-hexadecyl-sn-glycero-3-phosphocholine + H+ (RHEA:41697)
4. H2O + 1-O-hexadecyl-2-glutaryl-sn-glycero-3-phosphocholine => 1-O-hexadecyl-sn-glycero-3-phosphocholine + H+ + glutarate (RHEA:41701)

This is PAFAH2 (Platelet-activating factor acetylhydrolase 2, cytoplasmic, P79106), Bos taurus.